# o-Xylene
KEGG compound C07212
Also called: o-Dimethylbenzene; o-Methyltoluene

Properties:
- Formula: C8H10
- Exact mass: 106.0783
- Mol weight: 106.16

Reactions:
- o-Xylene + Oxygen + 2 Reduced ferredoxin + 2 H+ <=> 2-Methylbenzyl alcohol + 2 Oxidized ferredoxin + H2O (R05442, EC 1.14.15.26)

Pathways:
- Xylene degradation (map00622)
- Metabolic pathways (map01100)
- Microbial metabolism in diverse environments (map01120)
- Degradation of aromatic compounds (map01220)

Modules:
- Xylene degradation, xylene => methylbenzoate (M00537)

Cross-references:
- CAS: 95-47-6
- PubChem: 9421
- ChEBI: 28063
- PDB-CCD: OXE[PDBj]
- J-GLOBAL: J3.563G
